Pathway figure: Polyamines derive from amino acid catabolism
Paper: Polyamines as Quality Control Metabolites Operating at the Post-Transcriptional Level. Laetitia Poidevin, et al. Plants (Basel). 2019 Apr;8(4):109. PMC6524035, Figure 1

Caption: Polyamines derive from amino acid catabolism. In plants, the prevalent biosynthetic pathway uses arginine as a precursor for the synthesis of the diamine Put to which enzymatic addition of aminopropyl groups (in red) from decarboxylated SAM (dcSAM) yield the triamine Spd and subsequently the tetraamines Spm and Tspm. The post-translational transfer of the aminobutyl moiety (in blue) from Spd to a conserved lysine of eIF5A leads to the modified hypusine residue (Hyp) that renders an active translation factor.
